Automatic matches of the figure's words to Homo sapiens gene names (unchecked): TLR3, TLR4, MYD88, RIPK1, FADD, CASP8, TRAF3, TAB2, CYLD, TRAF2, CRMA, RIPK3, XIAP, MLKL, RELA, IL1B, TNF

Caption: The cytotoxic TLR-TNF signaling network. TNF expression is strongly upregulated by PRRs such as TLR3 and TLR4 via the classical NFκB pathway. TNF via the two TNF receptors can then cooperate with TLR3/4-TRIF-RIPK1 axis to trigger apoptosis or necroptosis. For details see text. Please note, necroptosis only takes place when caspase-8 activity is limited, e.g., by viral caspase-8 inhibitors.
Paper: TNFR1 and TNFR2 in the Control of the Life and Death Balance of Macrophages. Harald Wajant, et al. Front Cell Dev Biol. 2019;7:91. PMC6548990, FIGURE 4
Pathway figure: Cytotoxic TLR-TNF signaling network
